# histidine transport system substrate-binding protein
KEGG ortholog K10014
Symbol: hisJ

[Pathways]
ABC transporters (map02010)

[Functional classification]
KEGG Orthology (KO) > Brite Hierarchies > Protein families: signaling and cellular processes > Transporters
Transporters > ABC transporters, prokaryotic type > Phosphate and amino acid transporters > Histidine transporter

[Genes in model organisms]
Escherichia coli K-12 MG1655: hisJ
Pseudomonas aeruginosa PAO1: hisJ

[Cross-references]
COG: COG0834
TC: 3.A.1.3.1 3.A.1.3.29

[References]
Walshaw DL et al. Distribution of a sub-class of bacterial ABC polar amino acid transporter and identification of an N-terminal region involved in solute specificity. FEBS Lett 414:397-401 (1997) PMID:9315727
Liu PQ et al. Modulation of ATPase activity by physical disengagement of the ATP-binding domains of an ABC transporter, the histidine permease. J Biol Chem 274:18310-8 (1999) doi:10.1074/jbc.274.26.18310
Caldara M et al. ArgR-dependent repression of arginine and histidine transport genes in Escherichia coli K-12. J Mol Biol 373:251-67 (2007) doi:10.1016/j.jmb.2007.08.013
